Pathway figure: Novel Therapeutic Targets in Liver Fibrosis
Paper: Novel Therapeutic Targets in Liver Fibrosis. Jinhang Zhang, et al. Front Mol Biosci. 2021;8:766855. PMC8602792, F4
Automatic matches of the figure's words to Homo sapiens gene names (unchecked): SMO, SUFU, GSK3B

Caption: The different state of hedgehog signaling pathway. In the absence of ligands, the signaling is on “Off state”, PTCH1 inhibits the activity of Smo. Protein kinase (including PKA, CK1 and GSK3β), SuFu and KIF7 phosphorylate Gli, which leads proteolytic cleavage of Gli to Gli-repressor (Gli-R). Gli-R represses the expression of target genes. In Hhn secreting cells, the precursor of Hh is auto-cleaved and can be modified by a cholesterol at C-terminus to form Hhn on ER membrane. After this process, Hhn is secreted from the secreting cells and bind to PTCH1. PTCH1 is degraded in endosome, and consequently Smo repression is removed. Activated Smo inhibits the effect of PKA on Gli proteins, leading to the dissociation of SuFu, and Gli active form (Gli-A) is formed. Gli-A promotes the expression of target genes.
